Relations of Homo sapiens LINC00867 in Comparative Toxicogenomics Database, through Pathway Commons

LINC00867 is affected by 17beta-hydroxy-5alpha-androstan-3-one [PMID 29581250].